Organism: Homo sapiens

Regulation collected from pathway and interaction resources:
1. ACAT1 (Acetyl-CoA acetyltransferase, mitochondrial) inhibits [this gene product] [SIGNOR; PMID 34289383]
2. PDK1 ([Pyruvate dehydrogenase (acetyl-transferring)] kinase isozyme 1, mitochondrial) inhibits [this gene product] [HPRD, PhosphoSite, SIGNOR, iPTMnet, phosphoELM; PMID 16436377]
3. PDK2 ([Pyruvate dehydrogenase (acetyl-transferring)] kinase isozyme 2, mitochondrial) inhibits [this gene product] [HPRD, PhosphoSite, SIGNOR, iPTMnet, phosphoELM; PMID 16436377]
4. PDK3 ([Pyruvate dehydrogenase (acetyl-transferring)] kinase isozyme 3, mitochondrial) inhibits [this gene product] [HPRD, PhosphoSite, SIGNOR, iPTMnet, phosphoELM; PMID 16436377]
5. PDK4 ([Pyruvate dehydrogenase (acetyl-transferring)] kinase isozyme 4, mitochondrial) inhibits [this gene product] [HPRD, PhosphoSite, SIGNOR, iPTMnet, phosphoELM; PMID 14966024]
6. PDP1 ([Pyruvate dehydrogenase [acetyl-transferring]]-phosphatase 1, mitochondrial) acts on [this gene product] [DEPOD; PMID 16436377]
7. PDP2 ([Pyruvate dehydrogenase [acetyl-transferring]]-phosphatase 2, mitochondrial) acts on [this gene product] [DEPOD; PMID 16436377]
8. microRNAs without a cited paper, each targets the mRNA of [this gene product]: hsa-miR-21 [miR2Disease]
9. Dephosphorylation at Ser230 by PDP1 [DEPOD; PMID 16436377]; PDP2 [DEPOD; PMID 16436377]
10. Phosphorylation at Ser230 by PDK1 [PhosphoSite]
11. Dephosphorylation at Ser291 by PDP1 [DEPOD; PMID 16436377]; PDP2 [DEPOD; PMID 16436377]
12. Phosphorylation at Ser291 by PDK1 [HPRD, PhosphoSite, SIGNOR, phosphoELM; PMID 16436377]; PDK2 [HPRD, PhosphoSite, SIGNOR, phosphoELM; PMID 16436377]; PDK4 [HPRD, PhosphoSite, SIGNOR, phosphoELM; PMID 14966024]; PDK3 [HPRD, PhosphoSite, SIGNOR, phosphoELM; PMID 16436377]
13. Dephosphorylation at Ser298 by PDP1 [DEPOD; PMID 16436377]; PDP2 [DEPOD; PMID 16436377]
14. Phosphorylation at Ser298 by PDK1 [HPRD, PhosphoSite, phosphoELM]; PDK2 [HPRD, PhosphoSite, phosphoELM]; PDK4 [HPRD, PhosphoSite, phosphoELM]; PDK3 [HPRD, PhosphoSite, phosphoELM]

Intercellular roles and location: intracellular

Target: PDHA2
Identifier: P29803
Protein name: Pyruvate dehydrogenase E1 component subunit alpha, testis-specific form, mitochondrial